Pathway figure: Ingenuity Pathway Analysis (IPA) of ASS234 treatment
Paper: Wnt Signaling Pathway, a Potential Target for Alzheimer's Disease Treatment, is Activated by a Novel Multitarget Compound ASS234. Javier del Pino, et al. CNS Neurosci Ther. 2014 Jun;20(6):568-570. PMC6493027, F2
Text mining of the figure suggests these Homo sapiens genes: WIF1, CTNNB1, RHO, TAB1, ILK, PIN1, APC, NLK, MDM2, CD44, MMP7, TCF4, SFRP1, DKK1

Caption: Ingenuity Pathway Analysis (IPA) of ASS234 treatment. (A) The canonical Wnt/β‐catenin pathway. (B) The noncanonical Wnt/PCP and Wnt/Ca2+ pathways. The genes that are shaded were determined to be significant from the statistical analysis. A solid line represents a direct interaction between the two gene products, and a dotted line means there is an indirect interaction. Black represents up‐regulated genes, and white represents not studied genes.
